iEC1372_W3110: Valine, leucine, and isoleucine metabolism
Organism: Escherichia coli str. K-12 substr. W3110
16 reactions and 15 genes.
The model file names no subsystems; reactions are grouped by the subsystem or pathway that their identifiers have in BiGG, VMH, KEGG or MetaCyc, so a group may be only a fragment of its pathway.

1. Dihydroxy-acid dehydratase (2,3-dihydroxy-3-methylbutanoate) (DHAD1), EC 4.2.1.9
   (R)-2,3-Dihydroxy-3-methylbutanoate → 3-Methyl-2-oxobutanoate + H2O  (cytosol)
   Genes: Y7U_RS18205
   Rhea 24810, 24811; KEGG R04441; MetaNetX MNXR97358

2. 2-isopropylmalate synthase (IPPS), EC 2.3.3.13
   3-Methyl-2-oxobutanoate + Acetyl-CoA + H2O → 3-Carboxy-3-hydroxy-4-methylpentanoate + CoA + H+  (cytosol)
   Genes: Y7U_RS00380
   Rhea 21527, 21525; KEGG R01213; MetaNetX MNXR100879

3. 2-isopropylmalate hydratase (IPPMIb), EC 4.2.1.33
   2-Isopropylmaleate + H2O ⇌ 3-Carboxy-3-hydroxy-4-methylpentanoate  (cytosol)
   Genes: leuD [Y7U_RS00365] and Y7U_RS00370
   Rhea 16293, 16295; KEGG R03968; MetaNetX MNXR100826

4. Valine transaminase (VALTA), EC 2.6.1.42, 2.6.1.6
   2-Oxoglutarate + L-Valine ⇌ 3-Methyl-2-oxobutanoate + L-Glutamate  (cytosol)
   Genes: Y7U_RS18210
   Rhea 24813, 24816; KEGG R01214; MetaNetX MNXR96230

5. Valine-pyruvate aminotransferase (VPAMTr_copy1), EC 2.6.1.66
   3-Methyl-2-oxobutanoate + L-Alanine ⇌ Pyruvate + L-Valine  (cytosol)
   Genes: avtA [Y7U_RS19275]
   Rhea 22915, 22914; KEGG R01215; MetaNetX MNXR105217

6. 2-aceto-2-hydroxybutanoate synthase (ACHBS), EC 2.2.1.6
   2-Oxobutanoate + H+ + Pyruvate → (S)-2-Aceto-2-hydroxybutanoate + CO2  (cytosol)
   Genes: (Y7U_RS18750 and Y7U_RS18745) or (Y7U_RS00395 and ilvH [Y7U_RS00400])
   Rhea 27657, 27655; KEGG R08648; MetaNetX MNXR95260

7. Ketol-acid reductoisomerase (2-Acetolactate) (KARA2), EC 1.1.1.86
   (S)-2-Aceto-2-hydroxybutanoate + H+ + NADPH ⇌ (R)-2,3-Dihydroxy-3-methylpentanoate + NADP+  (cytosol)
   Genes: Y7U_RS18190
   Rhea 13496, 13494; MetaNetX MNXR100902

8. Dihydroxy-acid dehydratase (2,3-dihydroxy-3-methylpentanoate) (DHAD2), EC 4.2.1.9
   (R)-2,3-Dihydroxy-3-methylpentanoate → (S)-3-Methyl-2-oxopentanoate + H2O  (cytosol)
   Genes: Y7U_RS18205
   Rhea 27694, 27696; KEGG R05070; MetaNetX MNXR97359

9. Isoleucine transaminase (ILETA), EC 2.6.1.42
   2-Oxoglutarate + L-Isoleucine ⇌ (S)-3-Methyl-2-oxopentanoate + L-Glutamate  (cytosol)
   Genes: Y7U_RS18210
   Rhea 24803, 24802; KEGG R02199; MetaNetX MNXR96228

10. Leucine transaminase (irreversible) (LEUTAi), EC 2.6.1.42, 2.6.1.6, 2.6.1.67
   4-Methyl-2-oxopentanoate + L-Glutamate → 2-Oxoglutarate + L-Leucine  (cytosol)
   Genes: Y7U_RS18210 or Y7U_RS21075
   Rhea 18323, 18324; KEGG R01090; MetaNetX MNXR96229

11. Acetolactate synthase (ACLS), EC 2.2.1.6
   H+ + 2 Pyruvate → (S)-2-Acetolactate + CO2  (cytosol)
   Genes: (Y7U_RS18750 and Y7U_RS18745) or (Y7U_RS00395 and ilvH [Y7U_RS00400])
   Rhea 25252, 25251; KEGG R00226; MetaNetX MNXR95271

12. Ketol-acid reductoisomerase (2,3-dihydroxy-3-methylbutanoate) (KARA1), EC 1.1.1.86, 1.1.1.383
   (R)-2,3-Dihydroxy-3-methylbutanoate + NADP+ ⇌ (S)-2-Acetolactate + H+ + NADPH  (cytosol)
   Genes: Y7U_RS18190
   Rhea 22070, 22068; KEGG R04439; MetaNetX MNXR97523

13. 3-isopropylmalate dehydrogenase (IPMD), EC 1.1.1.85
   3-Carboxy-2-hydroxy-4-methylpentanoate + NAD+ → 3-Carboxy-4-methyl-2-oxopentanoate + H+ + NADH  (cytosol)
   Genes: Y7U_RS00375
   Rhea 10894, 10893; KEGG R04426; MetaNetX MNXR100878

14. 2-Oxo-4-methyl-3-carboxypentanoate decarboxylation (OMCDC), EC 1.1.1.85
   3-Carboxy-4-methyl-2-oxopentanoate + H+ → 4-Methyl-2-oxopentanoate + CO2  (cytosol)
   Genes: none (spontaneous)
   Rhea 25078, 25080; KEGG R01652; MetaNetX MNXR102180

15. 3-isopropylmalate dehydratase (IPPMIa), EC 4.2.1.33
   3-Carboxy-2-hydroxy-4-methylpentanoate ⇌ 2-Isopropylmaleate + H2O  (cytosol)
   Genes: leuD [Y7U_RS00365] and Y7U_RS00370
   Rhea 10679, 10677; KEGG R04001; MetaNetX MNXR100827

16. L-threonine deaminase (THRD_L), EC 4.3.1.19
   L-Threonine → 2-Oxobutanoate + Ammonium  (cytosol)
   Genes: Y7U_RS16165 or Y7U_RS18200
   Rhea 22108, 22111; KEGG R00996; MetaNetX MNXR104714